Class: enzyme

Ligands:
compound 19a [PMID: 21855335] (inhibitor, inhibition; pIC50 8.7; human; PMID 21855335)
tilfrinib (inhibitor, inhibition, selective; pIC50 8.5; human; PMID 24650640)

Target: protein tyrosine kinase 6
Family: Src family
Genes: human PTK6; mouse Ptk6; rat Ptk6